Reaction: Delphinidin 3-O-(6-caffeoyl-beta-D-glucoside) + CoA = Mirtillin + (E)-caffeoyl-CoA
Mass and charge balanced.
Compounds:
- Delphinidin 3-O-(6-caffeoyl-beta-D-glucoside) (MNXM1364653; seedM:cpd15083), C30H26O15, charge 0, SMILES O=C(/C=C/C1=CC=C(O)C(O)=C1)OC[C@H]1O[C@@H](OC2=C(C3=CC(O)=C(O)C(O)=C3)OC3=CC(O)=CC(=O)C3=C2)[C@H](O)[C@@H](O)[C@@H]1O
- CoA (MNXM727276; chebi:57287), C21H32N7O16P3S, charge -4, SMILES CC(C)(COP(=O)([O-])OP(=O)([O-])OC[C@H]1O[C@@H](N2C=NC3=C2N=CN=C3N)[C@H](O)[C@@H]1OP(=O)([O-])[O-])[C@@H](O)C(=O)NCCC(=O)NCCS
- Mirtillin (MNXM1368205; seedM:cpd08920), C21H20O12, charge 0, SMILES O=C1C=C(O)C=C2OC(C3=CC(O)=C(O)C(O)=C3)=C(O[C@@H]3O[C@H](CO)[C@@H](O)[C@H](O)[C@H]3O)C=C12
- (E)-caffeoyl-CoA (MNXM1369521; chebi:87136), C30H38N7O19P3S, charge -4, SMILES CC(C)(COP(=O)([O-])OP(=O)([O-])OC[C@H]1O[C@@H](N2C=NC3=C2N=CN=C3N)[C@H](O)[C@@H]1OP(=O)([O-])[O-])[C@@H](O)C(=O)NCCC(=O)NCCSC(=O)/C=C/C1=CC=C(O)C(O)=C1

The same reaction in each source database:
- ModelSEED: Caffeoyl-CoA + Mirtillin = CoA + Delphinidin 3-O-(6-caffeoyl-beta-D-glucoside)

Names: R07926; caffeoyl-CoA:delphinidin-3-O-glucoside 6''-O-acyltransferase
EC numbers: 2.3.1.-
Source identifiers: ModelSEED rxn07716
MetaNetX MNXR196078
